MNXR194140: reaction in the MetaNetX namespace

Reaction: 1-hexadecanoyl-sn-glycero-3-phosphocholine + 1-hexadecanoyl-sn-glycero-3-phosphoethanolamine = 1,2-dihexadecanoyl-sn-glycero-3-phosphocholine + sn-glycero-3-phosphoethanolamine
Mass and charge balanced.

The same reaction in each source database:
- Rhea 63764: 1-hexadecanoyl-sn-glycero-3-phosphoethanolamine + 1-hexadecanoyl-sn-glycero-3-phosphocholine = sn-glycero-3-phosphoethanolamine + 1,2-dihexadecanoyl-sn-glycero-3-phosphocholine
